MNXR205844: reaction in the MetaNetX namespace

Reaction: indoxyl sulfate [side 1] + 2-oxoglutarate [side 2] = indoxyl sulfate [side 2] + 2-oxoglutarate [side 1]
Mass and charge balanced. Transport between compartments.
Compounds:
- indoxyl sulfate (MNXM1100601; chebi:144643), C8H6NO4S, charge -1, SMILES O=S(=O)([O-])OC1=CNC2=C1C=CC=C2
- 2-oxoglutarate (MNXM1368744; chebi:16810), C5H4O5, charge -2, SMILES O=C([O-])CCC(=O)C(=O)[O-]

The same reaction in each source database:
- VMH INDSt: 2-Oxoglutarate [cytosol] + Indoxyl sulfate [extracellular] => 2-Oxoglutarate [extracellular] + Indoxyl sulfate [cytosol]
